Pathway: ubiquinone biosynthesis
Organism: Cellvibrio japonicus (strain Ueda107) (Pseudomonas fluorescens subsp. cellulosa)

Class: Cofactor biosynthesis

Member: 3-octaprenyl-4-hydroxybenzoate carboxy-lyase, gene ubiD (CJA_0362), UniProt B3PI23, EC 4.1.1.98
  a 4-hydroxy-3-(all-trans-polyprenyl)benzoate + H(+) = a 2-(all-trans-polyprenyl)phenol + CO2 [RHEA:41680]
  Cofactors: prenylated FMN, Mn(2+)
  Location: Cell membrane; Peripheral membrane protein
  Function: Catalyzes the decarboxylation of 3-octaprenyl-4-hydroxy benzoate to 2-octaprenylphenol, an intermediate step in ubiquinone biosynthesis.
  Evidence for the pathway: by sequence model
Member: Ubiquinone/menaquinone biosynthesis C-methyltransferase UbiE, gene ubiE (CJA_3643), UniProt B3PH48, EC 2.1.1.163, 2.1.1.201
  a 2-demethylmenaquinol + S-adenosyl-L-methionine = a menaquinol + S-adenosyl-L-homocysteine + H(+) [RHEA:42640]
  a 2-methoxy-6-(all-trans-polyprenyl)benzene-1,4-diol + S-adenosyl-L-methionine = a 5-methoxy-2-methyl-3-(all-trans-polyprenyl)benzene-1,4-diol + S-adenosyl-L-homocysteine + H(+) [RHEA:28286]
  Evidence for the pathway: by sequence model
Regulator: Probable protein kinase UbiB, gene ubiB (CJA_3645), UniProt B3PH50, EC 2.7.-.-
  Location: Cell inner membrane; Multi-pass membrane protein
  Function: Is probably a protein kinase regulator of UbiI activity which is involved in aerobic coenzyme Q (ubiquinone) biosynthesis.
